MNXR111293: aniline dioxygenase

Reaction: NH4(+) + catechol = O2 + aniline
Not balanced or not checked.
EC numbers: 1.14.-.-

The same reaction in each source database:
- KEGG R07700 (aniline dioxygenase): Aniline + Oxygen <=> Catechol + Ammonia
- ModelSEED rxn07514 (aniline dioxygenase; R07700): O2 + 3 H+ + Aniline = NH3 + Catechol
